MON2 (MON2 homolog (S. cerevisiae))
Signalling relations curated in SPIKE. Organism: Homo sapiens.

Interacts with: GGA1 [PMID 18418388]; TNFRSF1B (Y2H) [PMID 14743216, 17145710]; TNFRSF1A (Y2H) [PMID 14743216, 17145710]; GGA2 [PMID 18418388]; GGA3 (IP) [PMID 18418388]